CDC6 (cell division cycle 6 homolog (S. cerevisiae))
Signalling relations curated in SPIKE. Organism: Homo sapiens.

Member of: CDC6:ORC:origin complex (complex); pre_RC (complex)
Upstream: E2F6 inhibits (-) CDC6 by transcription regulation. Generated from Curie catalysis cre1000 and reaction () [Calzone 2008, PMID 18319725]
Upstream: E2F2 activates (+) CDC6 by transcription regulation. Generated from Curie catalysis cre1024 and reaction () [Calzone 2008, PMID 18319725]
Upstream: E2F3 activates (+) CDC6 by transcription regulation. Generated from Curie catalysis cre1056 and reaction () [Calzone 2008, PMID 18319725]
Upstream: E2F1 activates (+) CDC6 by transcription regulation. Generated from Curie catalysis cre924 and reaction () [Calzone 2008, PMID 18319725]
Upstream: E2F4 inhibits (-) CDC6 by transcription regulation. Generated from Curie catalysis cre1101 and reaction () [Calzone 2008, PMID 18319725]
Upstream: MYC activates (+) CDC6 by transcription regulation. MYC putative target genes [Zeller 2006, PMID 17093053]
Upstream: ZBTB16 regulates (effect not stated) CDC6 by transcription regulation [Petrie 2008, PMID 18504436]
Upstream: E2F1-3 activates (+) CDC6 by transcription regulation [Hateboer 1998, PMID 9774682] [Yan 1998, PMID 9520412] [Ohtani 1998, PMID 9778043]
Upstream: APC/C-FZR1 inhibits (-) CDC6 by ubiquitination [Castro 2005, PMID 15678131]
Upstream: CycA-Cdk2 inhibits (-) CDC6 by phosphorylation. Phosphorylation of CDC6 by CycA-CDK2 is required for it relocalization from the nucleuous to the cytoplasm in the transition from G1 to S. [Petersen 1999, PMID 9889196]
Interacts with: MCM10 (Y2H) [PMID 15232106, 17145710]; SLC25A2 [PMID 15232106]; CDT1 (Y2H) [PMID 15232106, 17145710]; CDKN1A (Y2H) [PMID 15232106, 17145710]; CDKN2A (Y2H) [PMID 15232106, 17145710]; ORC1 (Y2H) [PMID 15232106, 17145710]; ORC5 (Y2H) [PMID 15232106, 17145710]; ORC2 (Y2H) [PMID 15232106, 17145710]; MCM3 (Y2H) [PMID 15232106, 17145710]; MCM2 (Y2H) [PMID 15232106, 17145710]; ORC3 (Y2H) [PMID 15232106, 17145710]; ORC6 (Y2H) [PMID 15232106, 17145710]; RPS27A (Y2H) [PMID 10995389, 17145710]; SLC25A15 [PMID 15232106]; PPP2R3A (IP) [PMID 16713569]